Glutathione metabolism in Escherichia coli DH1
Subsystem of iEcDH1_1363, a genome-scale metabolic model of Escherichia coli DH1. It holds 2 reactions and 1 gene.
The model file names no subsystems; reactions are grouped by the subsystem or pathway that their identifiers have in BiGG, VMH, KEGG or MetaCyc, so a group may be only a fragment of its pathway.

- 2 Reduced glutathione + Hydrogen peroxide -> Oxidized glutathione + 2 H2O in the cytosol. Glutathione peridoxase (EC 1.11.1.9), encoded by EcDH1_1932.
- 2 Reduced glutathione + Hydrogen peroxide -> Oxidized glutathione + 2 H2O in the cytosol. Glutathione peridoxase (EC 1.11.1.9), encoded by EcDH1_1932.